Curated chemical-gene interactions, Comparative Toxicogenomics Database
Organism: Ciona intestinalis

Interactions in context:
- [Tretinoin co-treated with the compound] results in increased expression of CYP26A1 mRNA (PMID 15977162)
- [Tretinoin co-treated with the compound] results in increased expression of GJA4 mRNA (PMID 15977162)
- [Tretinoin co-treated with the compound] results in increased expression of KIF20B mRNA (PMID 15977162)
- [Tretinoin co-treated with the compound] results in increased expression of KIF4 mRNA (PMID 15977162)
- [Tretinoin co-treated with the compound] results in increased expression of RAD50 mRNA (PMID 15977162)
- [Tretinoin co-treated with the compound] results in increased expression of RNF126 mRNA (PMID 15977162)

Compound: Puromycin (MeSH D011691)
